Curated chemical-gene interactions, Comparative Toxicogenomics Database
Organism: Rattus norvegicus

Effects on cell and tissue processes:
- the compound affects calcium ion homeostasis, in Cerebral Cortex, Microsomes (PMID 30056177)

Compound: resorcinol bis(diphenylphosphate) (MeSH C000592165)
